Organism: Homo sapiens
Source: miRTarBase
Content: experimentally tested microRNA to target interactions; genes are those of the organism named

Repressed targets with strong evidence (4):
- SMAD4 (SMAD family member 4): Luciferase reporter assay, Western blotting, qRT-PCR; PMID 31721529
- STAP1 (signal transducing adaptor family member 1): Luciferase reporter assay, Western blotting, Microarray, Immunofluorescence, qRT-PCR, In situ hybridization, Flow cytometry, Immunocytochemistry (ICC) (site AGGAGCCCUUUUCCAAUGGAAAU); PMID 33159017
- PPP2R1B (protein phosphatase 2 scaffold subunit Abeta): Immunohistochemistry, Luciferase reporter assay, qRT-PCR, Western blot; PMID 26247730
- TGFBR2 (transforming growth factor beta receptor 2): Luciferase reporter assay, Western blotting, qRT-PCR; PMID 31721529

Weak evidence from HITS-CLIP, PMID 19536157 (16):
- AFF1 (ALF transcription elongation factor 1)
- BUB3 (BUB3 mitotic checkpoint protein)
- C1orf115 (chromosome 1 open reading frame 115)
- CFHR3 (complement factor H related 3)
- FUT1 (fucosyltransferase 1 (H blood group))
- HARS1 (histidyl-tRNA synthetase 1)
- HLCS (holocarboxylase synthetase)
- HPGD (15-hydroxyprostaglandin dehydrogenase)
- KCNMB3 (potassium calcium-activated channel subfamily M regulatory beta subunit 3)
- LCOR (ligand dependent nuclear receptor corepressor)
- LINGO2 (leucine rich repeat and Ig domain containing 2)
- NCR3LG1 (natural killer cell cytotoxicity receptor 3 ligand 1)
- SCOC (short coiled-coil protein)
- VNN3P (vanin 3, pseudogene)
- VSNL1 (visinin like 1)
- ZNF507 (zinc finger protein 507)

Weak evidence from HITS-CLIP, PMID 23824327 (50):
- ABCC12 (ATP binding cassette subfamily C member 12)
- AFF4 (ALF transcription elongation factor 4)
- AK2 (adenylate kinase 2)
- ANKRD9 (ankyrin repeat domain 9)
- BCORL1 (BCL6 corepressor like 1)
- C1orf56 (chromosome 1 open reading frame 56)
- CCDC174 (coiled-coil domain containing 174)
- CLEC2D (C-type lectin domain family 2 member D)
- CSRNP3 (cysteine and serine rich nuclear protein 3)
- CSRP1 (cysteine and glycine rich protein 1)
- CYP2B6 (cytochrome P450 family 2 subfamily B member 6)
- DHX33 (DEAH-box helicase 33)
- EML4 (EMAP like 4)
- ERP44 (endoplasmic reticulum protein 44)
- FANCC (FA complementation group C)
- GDF7 (growth differentiation factor 7)
- GPR151 (G protein-coupled receptor 151)
- HDAC4 (histone deacetylase 4)
- HIF1AN (hypoxia inducible factor 1 subunit alpha inhibitor)
- IGFBP5 (insulin like growth factor binding protein 5)
- IMMP2L (inner mitochondrial membrane peptidase subunit 2)
- LINC03122 (long independently transcribed non-coding RNA 3122)
- LRCH1 (leucine rich repeats and calponin homology domain containing 1)
- LYVE1 (lymphatic vessel endothelial hyaluronan receptor 1)
- METTL16 (methyltransferase 16, RNA N6-adenosine)
- MSX2 (msh homeobox 2)
- MYO5B (myosin VB)
- NEDD1 (NEDD1 gamma-tubulin ring complex targeting factor)
- NINJ1 (ninjurin 1)
- NR2C2 (nuclear receptor subfamily 2 group C member 2)
- OTUD7B (OTU deubiquitinase 7B)
- PELI3 (pellino E3 ubiquitin protein ligase family member 3)
- PIGM (phosphatidylinositol glycan anchor biosynthesis class M)
- POLR1A (RNA polymerase I subunit A)
- PRRG3 (proline rich and Gla domain 3)
- RBM27 (RNA binding motif protein 27)
- RBMXL1 (RBMX like 1)
- RCAN1 (regulator of calcineurin 1)
- RFX1 (regulatory factor X1)
- RUNX1T1 (RUNX1 partner transcriptional co-repressor 1)
- SEPTIN7 (septin 7)
- SFXN1 (sideroflexin 1)
- SREK1 (splicing regulatory glutamic acid and lysine rich protein 1)
- TFDP2 (transcription factor Dp-2)
- USP22 (ubiquitin specific peptidase 22)
- ZBTB10 (zinc finger and BTB domain containing 10)
- ZDHHC14 (zDHHC palmitoyltransferase 14)
- ZDHHC24 (zDHHC palmitoyltransferase 24)
- ZNF616 (zinc finger protein 616)
- ZNF740 (zinc finger protein 740)

Weak evidence from HITS-CLIP, PMID 24906430 (1):
ZDHHC22

Weak evidence from HITS-CLIP, PMID 27418678 (1):
CDH2

Weak evidence from PAR-CLIP, PMID 20371350 (11):
- BBS10 (Bardet-Biedl syndrome 10)
- SDCBP (syndecan binding protein)
- TRMT5 (tRNA methyltransferase 5)
- HNRNPL (heterogeneous nuclear ribonucleoprotein L)
- AAK1 (AP2 associated kinase 1)
- MPZL1 (myelin protein zero like 1)
- SLC7A11 (solute carrier family 7 member 11)
- HMGN2 (high mobility group nucleosomal binding domain 2)
- TMED5 (transmembrane p24 trafficking protein 5)
- MYLK (myosin light chain kinase)
- RUNDC3B (RUN domain containing 3B)

Weak evidence from PAR-CLIP, PMID 21572407 (5):
ELOA, ETS2, PABPC3, SLC67A2, USP38

Weak evidence from PAR-CLIP, PMID 22012620 (4):
DDHD2 BCL2L1 DDX6 CEP170

Weak evidence from PAR-CLIP, PMID 22100165 (1):
PRDM15

Weak evidence from PAR-CLIP, PMID 22291592 (2):
- JMJD1C (jumonji domain containing 1C)
- PRLR (prolactin receptor)

Weak evidence from PAR-CLIP, PMID 23446348 (7):
ARHGAP42, CAPRIN1, CASD1, FBXO9, JMY, TBCEL, TIPRL

Weak evidence from PAR-CLIP, PMID 23592263 (4):
- HSPA8 (heat shock protein family A (Hsp70) member 8)
- LINC02872 (long independently transcribed non-coding RNA 2872)
- PMAIP1 (phorbol-12-myristate-13-acetate-induced protein 1)
- REEP5 (receptor accessory protein 5)

Weak evidence from PAR-CLIP, PMID 24398324 (1):
MSANTD2

Weak evidence from PAR-CLIP, PMID 26701625 (1):
- SDHAF2 (succinate dehydrogenase complex assembly factor 2)

microRNA: hsa-miR-587
